Immune responses mediated by (H) pylori OMVs and infected cell exosomes
Helicobacter pylori outer membrane vesicles and infected cell exosomes: new players in host immune modulation and pathogenesis. Xiuping Wang, et al. Front Immunol. 2024;15(NA). PMC11670821, F3

Immune responses mediated by (H) pylori OMVs and infected cell exosomes. (A) BabA and SabA, found in H. pylori OMVs, enhance adhesion to the gastric mucosa. Peptidoglycan within H. pylori OMVs activates the NOD1 response. During H. pylori infection, OMVs induce the secretion of cytokines like TNF-α and IFN-γ from T cells and stimulate gastric epithelial cytokine release (e.g., IL-8) via NF-κB activation. OMV ligands binding TLR4 and CD14 on monocytes activate NF-κB, enhancing cytokine release. H. pylori OMVs upregulate ICAM-1 and CD11b integrin expression, leading to degranulation and ECP release; these OMVs also activate NADPH oxidase in neutrophils through GPCR signaling and kinase pathways, inducing oxidative burst and ROS production. Furthermore, H. pylori OMVs can induce serum IgG responses, potentially aiding immune evasion during H. pylori pathogenesis. (B) Exosomes from H. pylori-infected human gastric epithelial cells secrete GES-1, inducing the expression of soluble IL-6 receptor that mediates the promotion of proinflammatory cytokines such as IL-1α. CagA promotes the disruption of intercellular tight junctions. After H. pylori infection, vesicles containing p-MET are released. Macrophages subsequently take up these vesicles, which release proinflammatory cytokines that enhance tumor growth and stimulate cell proliferation, migration, and invasion. Apart from the cell signaling proteins CD81, CD63, CD40, and MCH-I, exosomes containing miR-155 from H. pylori-infected macrophages also enhance the secretion of inflammatory cytokines IL-23, IL-6, IL-1β, and TNF-α. Simultaneously, miR-155 expression activates MyD88 signaling pathways and NF-κB inflammatory protein in macrophages during H. pylori infection. The exosomes derived from H. pylori-infected cells contain a specific protein, Epi_2D, which triggers a Th2 immune response, producing IL-4 and IL-10. H. pylori’s CagA inhibits p53 and miR-34a, leading to the upregulation of PD-L1 levels in gastric cancer cells, which inhibits CD8+ T cell proliferation and anti-cancer response, promoting immune evasion in gastric cancer

Text mining of the figure suggests these Homo sapiens genes: TLR4, CD40, CD81, CD63, MYD88
